# Dextran sulfate sodium sulfur 5 (JP18)
KEGG drug D03343
Also called: Dextran sulfate sodium sulfur 18 (JP18); MDS (TN)

Efficacy:
* Antidyslipidemia (hypertriglyceridemic), Lipoprotein lipase (LPL) activator

Targets:
* LPL
* LIPC

Pathways of the targets:
* Glycerolipid metabolism (hsa00561)
* PPAR signaling pathway (hsa03320)
* Cholesterol metabolism (hsa04979)

Class:
* Hypolipidemic agent
* DG01946  Hypolipidemic agent

Classification:
* Anatomical Therapeutic Chemical (ATC) classification > B BLOOD AND BLOOD FORMING ORGANS > B05 BLOOD SUBSTITUTES AND PERFUSION SOLUTIONS > B05A BLOOD AND RELATED PRODUCTS > B05AA Blood substitutes and plasma protein fractions > B05AA05 Dextran
* Therapeutic category of drugs in Japan > 2  Agents affecting individual organs > 21  Cardiovascular agents > 218  Hyperlipidemia agents > 2189  Others
* Drug groups > Hypolipidemic agent > DG01946  Hypolipidemic agent
* Drug classes > Cardiovascular agent > DG01946  Hypolipidemic agent
* Target-based classification of drugs > Enzymes > Hydrolases (EC3) > Carboxylic-ester hydrolases > LIPC
* Target-based classification of drugs > Enzymes > Hydrolases (EC3) > Carboxylic-ester hydrolases > LPL
* Drugs listed in the Japanese Pharmacopoeia > Chemicals

Comment:
* Therapeutic category: 2189
* ATC code: B05AA05
* Chemical structure group: DG00180
* Product (DG00180): D02141<US> D06539<US>

Cross-references:
* PubChem: 17397493
